Drug: Acamprosate calcium (JAN/USAN)
KEGG drug D02780
Also called: Campral (TN); Regtect (TN)

Properties
* Formula: (C5H10NO4S)2. Ca
* Exact mass: 400.0287
* Mol weight: 400.49

Efficacy
* Antialcohol dependence, NMDA receptor antagonist

Diseases
* Alcohol dependence

Pathways of the targets
* Neuroactive ligand-receptor interaction (hsa04080)
* Glutamatergic synapse (hsa04724)
* Dopaminergic synapse (hsa04728)
* Alcoholism (hsa05034)

Class
* Neuropsychiatric agent
* DG01498  NMDA receptor antagonist

Classification
* Anatomical Therapeutic Chemical (ATC) classification > N NERVOUS SYSTEM > N07 OTHER NERVOUS SYSTEM DRUGS > N07B DRUGS USED IN ADDICTIVE DISORDERS > N07BB Drugs used in alcohol dependence > N07BB03 Acamprosate
* USP drug classification > Anti-Addiction/Substance Abuse Treatment Agents > Alcohol Deterrents/Anti-craving > Acamprosate
* Therapeutic category of drugs in Japan > 1  Agents affecting nervous system and sensory organs > 11  Agents affecting central nervous system > 119  Miscellaneous > 1190  Miscellaneous
* Drug groups > Neuropsychiatric agent > DG01498  NMDA receptor antagonist > DG00996  Acamprosate
* Target-based classification of drugs > Ion channels > Ligand-gated ion channels > Glutamate (ionotropic), NMDA > GRIN (NMDAR)
* New drug approvals in the USA [br08319.html] > New molecular entities and new therapeutic biological products
* New drug approvals in Japan [br08318.html] > Drugs with new active ingredients
* New drug approvals in the USA, Europe and Japan [br08328.html] > Approval dates by FDA, EMA and PMDA

Comment
* Treatment of alcohol dependency
* Therapeutic category: 1190
* ATC code: N07BB03
* Chemical structure group: DG00996
* Product (DG00996): D02780<JP/US>

Cross-references
* CAS: 77337-73-6
* PubChem: 17396938
* ChEBI: 51042
* LigandBox: D02780
* J-GLOBAL: J309.378F
